Reaction: ATP + Coenzyme A + Long-chain carboxylate <-> Diphosphate + AMP + Acyl-CoA (SABIO-RK)
Pathways: Fatty acid biosynthesis
KEGG Reaction: R00390